Organism: Homo sapiens
Source: UniProt family, family

Members (2):
PDE6G, PDE6H

Category: Rod/cone cGMP-PDE gamma subunit